# IL22RA2
Organism: Homo sapiens
Protein name: Interleukin-22 receptor subunit alpha-2

Ligands in cell-cell communication lists:
1. IL22 (Interleukin-22): listed by Baccin 2019 (via LIANA), CellCall (via LIANA), CellTalkDB, Cellinker (via LIANA), ConnectomeDB2025, HPMR (via LIANA), ICELLNET (via LIANA), ICELLNET v2, LIANA consensus, LRdb, NicheNet v1, NicheNet v2, OmniPath ligrecextra, Qiao 2014, Ramilowski 2015, connectomeDB2020, iTALK; Cytokine: type 2; secreted ligand; literature supported; inhibition; cytokine; PMID 15032600, 11390453, 11481447, 19285080, 15120653, 18599299, 19193995